PRRT2 (proline-rich transmembrane protein 2)
Signalling relations curated in SPIKE. Organism: Homo sapiens.

Interacts with: SNAP25 (Y2H) [PMID 16169070, 17145710]